Heme Oxygenase-1, a Critical Arbitrator of Cell Death Pathways in Lung Injury and Disease
Heme Oxygenase-1, a Critical Arbitrator of Cell Death Pathways in Lung Injury and Disease. Danielle Morse, et al. Free Radic Biol Med. ;47(1):1-12. PMC3078523, F2

Cells may undergo apoptosis by two major pathways, an extrinsic receptor-dependent pathway and an intrinsic (mitochondrial) apoptosis pathway, in response to various acute injurious stimuli. In the intrinsic pathway, environmental stress may cause direct mitochondrial damage, or promote signaling pathways dependent on ROS generation, resulting in the activation of Bax. Bax translocates to the mitochondrial outer membrane, where it oligomerizes or forms complexes with other proapoptotic Bcl-2 related proteins such as Bid or Bad. Bax oligomers form pores in the outer mitochondrial membrane, which facilitate the release of pro-apoptotic molecules such as cytochrome-c. Cytochrome c forms a complex with Apaf-1 and caspase-9, leading to caspase-9 activation. In extrinsic apoptosis, a death inducing ligand such as Fas ligand (FasL), initiates the death program upon interacting with its corresponding receptor (ie., Fas).These interactions lead to the recruitment and activation of caspase-8 in a death-inducing signal complex (DISC). Caspase-8 activation can lead to caspase-3 activation, or to the activation of Bid. Bid assists in the activation and mitochondrial translocation of Bax. Bid activation also results in the release of cytochrome c from the mitochondria. This diagram indicates those points in the apoptotic pathway at which HO-1 and its enzymatic products have been shown to inhibit cell death. Each number corresponds with an individual reference, and the shape of each symbol indicates which effector molecule has been implicated: HO-1, CO, BV/BR or ferritin/iron.

Possible Homo sapiens genes, matched automatically to the figure's text: BAD, BAX, BID
Possible Mus musculus genes, matched automatically to the figure's text: Fasl, Bad, Bax, Bid
